papla-GEM: Reactions with no subsystem (part 6 of 8)
Organism: Papiliotrema laurentii
1432 reactions and 325 genes.

- H+ [extracellular] + L-arginine [extracellular] ⇌ H+ [cytoplasm] + L-arginine [cytoplasm]. L-arganine transport, encoded by PAPLA_01080 or PAPLA_01390 or PAPLA_01763 or PAPLA_01769 or PAPLA_02034 or PAPLA_02843 or PAPLA_02910 or PAPLA_04133 or PAPLA_04196 or PAPLA_04673 or PAPLA_04715 or PAPLA_05196 or PAPLA_05696.
- H+ [cytoplasm] + L-arginine [cytoplasm] → H+ [mitochondrion] + L-arginine [mitochondrion]. arginine transport, no gene assigned.
- H+ [extracellular] + L-asparagine [extracellular] ⇌ H+ [cytoplasm] + L-asparagine [cytoplasm]. L-asparagine transport, encoded by PAPLA_01080 or PAPLA_01390 or PAPLA_01763 or PAPLA_01769 or PAPLA_02034 or PAPLA_02843 or PAPLA_02910 or PAPLA_04133 or PAPLA_04196 or PAPLA_04673 or PAPLA_04715 or PAPLA_05196 or PAPLA_05696.
- H+ [vacuole] + L-asparagine [cytoplasm] → H+ [cytoplasm] + L-asparagine [vacuole]. L-asparagine transport, encoded by PAPLA_05626.
- L-asparagine [cytoplasm] → L-asparagine [mitochondrion]. asparagine transport, no gene assigned.
- H+ [vacuole] + L-aspartate [vacuole] → H+ [cytoplasm] + L-aspartate [cytoplasm]. L-aspartate transport, encoded by PAPLA_03694.
- (R)-carnitine [extracellular] ⇌ (R)-carnitine [cytoplasm]. L-carnitine transport, encoded by PAPLA_01390 or PAPLA_01763 or PAPLA_01769 or PAPLA_02843 or PAPLA_02910 or PAPLA_04133 or PAPLA_04196 or PAPLA_05696.
- (R)-carnitine [cytoplasm] → (R)-carnitine [peroxisome]. carnitine transport, no gene assigned.
- (R)-carnitine [cytoplasm] + O-acetylcarnitine [peroxisome] → (R)-carnitine [peroxisome] + O-acetylcarnitine [cytoplasm]. carnitine-acetylcarnitine carrier, no gene assigned.
- (R)-carnitine [mitochondrion] + O-acetylcarnitine [cytoplasm] → (R)-carnitine [cytoplasm] + O-acetylcarnitine [mitochondrion]. carnithine-acetylcarnithine carrier, encoded by PAPLA_01511.
- O-acetylcarnitine [cytoplasm] → O-acetylcarnitine [mitochondrion]. O-acetylcarnintine transport into mitochondria, no gene assigned.
- H+ [vacuole] + L-cystine [vacuole] → H+ [cytoplasm] + L-cystine [cytoplasm]. L-cystine transport, encoded by PAPLA_04340.
- H+ [vacuole] + L-glutamate [vacuole] → H+ [cytoplasm] + L-glutamate [cytoplasm]. L-glutamate transport, encoded by PAPLA_03694.
- H+ [extracellular] + L-glutamine [extracellular] ⇌ H+ [cytoplasm] + L-glutamine [cytoplasm]. L-glutamine transport, encoded by PAPLA_01080 or PAPLA_01390 or PAPLA_01763 or PAPLA_01769 or PAPLA_02034 or PAPLA_02843 or PAPLA_02910 or PAPLA_04133 or PAPLA_04196 or PAPLA_04673 or PAPLA_04715 or PAPLA_05196 or PAPLA_05696.
- H2O + L-glutamine → ammonium + L-glutamate in the cytoplasm. glutaminase, encoded by PAPLA_02127.
- H+ [vacuole] + L-glutamine [cytoplasm] → H+ [cytoplasm] + L-glutamine [vacuole]. L-glutamine transport, encoded by PAPLA_05626.
- L-glutamine [cytoplasm] ⇌ L-glutamine [nucleus]. L-glutamine transport, no gene assigned.
- H+ [extracellular] + L-histidine [extracellular] ⇌ H+ [cytoplasm] + L-histidine [cytoplasm]. L-histidine transport, encoded by PAPLA_01080 or PAPLA_01390 or PAPLA_01763 or PAPLA_01769 or PAPLA_02034 or PAPLA_02843 or PAPLA_02910 or PAPLA_04133 or PAPLA_04196 or PAPLA_04673 or PAPLA_04715 or PAPLA_05196 or PAPLA_05696.
- L-histidine + S-adenosyl-L-methionine → H+ + N(pros)-methyl-L-histidine + S-adenosyl-L-homocysteine in the cytoplasm. hnRNP arginine N-methyltransferase (EC 2.1.1.-), encoded by PAPLA_03818.
- H+ [vacuole] + L-histidine [cytoplasm] → H+ [cytoplasm] + L-histidine [vacuole]. L-histidine transport, vacuolar, encoded by PAPLA_02406.
- L-histidine [cytoplasm] → L-histidine [mitochondrion]. L-histidine transport, mitochondrial, no gene assigned.
- H+ [extracellular] + L-isoleucine [extracellular] ⇌ H+ [cytoplasm] + L-isoleucine [cytoplasm]. L-isoleucine transport, encoded by PAPLA_01080 or PAPLA_01390 or PAPLA_01763 or PAPLA_01769 or PAPLA_02034 or PAPLA_02843 or PAPLA_02910 or PAPLA_04133 or PAPLA_04196 or PAPLA_04673 or PAPLA_04715 or PAPLA_05196 or PAPLA_05696.
- H+ [vacuole] + L-isoleucine [cytoplasm] → H+ [cytoplasm] + L-isoleucine [vacuole]. L-isoleucine transport, encoded by PAPLA_05626.
- (S)-lactate [extracellular] + H+ [extracellular] → (S)-lactate [cytoplasm] + H+ [cytoplasm]. L-lactate transport, encoded by PAPLA_01185 or PAPLA_05646.
- H+ [extracellular] + L-leucine [extracellular] ⇌ H+ [cytoplasm] + L-leucine [cytoplasm]. L-leucine transport, encoded by PAPLA_01080 or PAPLA_01390 or PAPLA_01763 or PAPLA_01769 or PAPLA_02034 or PAPLA_02843 or PAPLA_02910 or PAPLA_04133 or PAPLA_04196 or PAPLA_04673 or PAPLA_04715 or PAPLA_05196 or PAPLA_05696.
- H+ [vacuole] + L-leucine [cytoplasm] → H+ [cytoplasm] + L-leucine [vacuole]. L-leucine transport, vacuoluar, encoded by PAPLA_05626.
- H2O + Ala-Leu ⇌ L-leucine + L-alanine in the vacuole. Vacuolar aminopeptidase 1 (EC 3.4.11.22) (Aminopeptidase yscI) (Leucine aminopeptidase IV) (LAPIV) (Lysosomal aminopeptidase III) (Polypeptidase) (Vacuolar aminopeptidase I), encoded by PAPLA_03154.
- H2O + Met-Ala ⇌ L-methionine + L-alanine in the vacuole. Methionine aminopeptidase 2 (MAP 2) (MetAP 2) (EC 3.4.11.18) (Peptidase M), encoded by PAPLA_04495 or PAPLA_04925.
- H2O + Ala-Gly ⇌ L-alanine + L-glycine in the vacuole. Vacuolar aminopeptidase 1 (EC 3.4.11.22) (Aminopeptidase yscI) (Leucine aminopeptidase IV) (LAPIV) (Lysosomal aminopeptidase III) (Polypeptidase) (Vacuolar aminopeptidase I), encoded by PAPLA_03154.
- H+ [extracellular] + L-lysine [extracellular] ⇌ H+ [cytoplasm] + L-lysine [cytoplasm]. L-lysine transport, encoded by PAPLA_01080 or PAPLA_01390 or PAPLA_01763 or PAPLA_01769 or PAPLA_02034 or PAPLA_02843 or PAPLA_02910 or PAPLA_04133 or PAPLA_04196 or PAPLA_04673 or PAPLA_04715 or PAPLA_05196 or PAPLA_05696.
- H+ [vacuole] + L-lysine [cytoplasm] → H+ [cytoplasm] + L-lysine [vacuole]. L-lysine transport, encoded by PAPLA_02406.
- L-lysine [cytoplasm] → L-lysine [mitochondrion]. lysine transport, no gene assigned.
- H+ [extracellular] + L-phenylalanine [extracellular] ⇌ H+ [cytoplasm] + L-phenylalanine [cytoplasm]. L-phenylalanine transport, encoded by PAPLA_01080 or PAPLA_01390 or PAPLA_01763 or PAPLA_01769 or PAPLA_02034 or PAPLA_02843 or PAPLA_02910 or PAPLA_04133 or PAPLA_04196 or PAPLA_04673 or PAPLA_04715 or PAPLA_05196 or PAPLA_05696.
- L-phenylalanine [cytoplasm] → L-phenylalanine [mitochondrion]. phenylalanine transport, no gene assigned.
- H+ [extracellular] + L-proline [extracellular] ⇌ H+ [cytoplasm] + L-proline [cytoplasm]. L-proline transport, encoded by PAPLA_01080 or PAPLA_01390 or PAPLA_01763 or PAPLA_01769 or PAPLA_02034 or PAPLA_02843 or PAPLA_02910 or PAPLA_04133 or PAPLA_04196 or PAPLA_04673 or PAPLA_04715 or PAPLA_05196 or PAPLA_05696.
- L-proline [cytoplasm] → L-proline [mitochondrion]. L-proline transport, no gene assigned.
- H+ [extracellular] + L-serine [extracellular] ⇌ H+ [cytoplasm] + L-serine [cytoplasm]. L-serine transport, encoded by PAPLA_01080 or PAPLA_01390 or PAPLA_01763 or PAPLA_01769 or PAPLA_02034 or PAPLA_02843 or PAPLA_02910 or PAPLA_04133 or PAPLA_04196 or PAPLA_04673 or PAPLA_04715 or PAPLA_04930 or PAPLA_05196 or PAPLA_05696.
- L-serine [cytoplasm] ⇌ L-serine [endoplasmic reticulum]. L-serine transport, no gene assigned.
- L-serine [cytoplasm] ⇌ L-serine [mitochondrion]. serine transport, no gene assigned.
- L-serine [cytoplasm] ⇌ L-serine [endoplasmic reticulum membrane]. L-serine transport, cytoplasm-ER membrane, no gene assigned.
- CDP-diacylglycerol (1-18:1, 2-18:1) + L-serine → phosphatidyl-L-serine (1-18:1, 2-18:1) + H+ + CMP in the endoplasmic reticulum membrane. PS synthase (1-18:1, 2-18:1), endoplasmic reticulum membrane, encoded by PAPLA_00682.
- phosphatidyl-L-serine (1-18:1, 2-18:1) [endoplasmic reticulum membrane] → 0.78804 phosphatidyl-L-serine backbone [endoplasmic reticulum membrane] + 0.56492 C18:1 chain [cytoplasm]. phosphatidyl-L-serine (1-18:1, 2-18:1) [endoplasmic reticulum membrane] SLIME rxn, no gene assigned.
- CDP-diacylglycerol (1-18:1, 2-18:2) + L-serine → phosphatidyl-L-serine (1-18:1, 2-18:2) + H+ + CMP in the endoplasmic reticulum membrane. PS synthase (1-18:1, 2-18:2), endoplasmic reticulum membrane, encoded by PAPLA_00682.
- phosphatidyl-L-serine (1-18:1, 2-18:2) [endoplasmic reticulum membrane] → 0.28044 C18:2 chain [cytoplasm] + 0.78602 phosphatidyl-L-serine backbone [endoplasmic reticulum membrane] + 0.28246 C18:1 chain [cytoplasm]. phosphatidyl-L-serine (1-18:1, 2-18:2) [endoplasmic reticulum membrane] SLIME rxn, no gene assigned.
- H+ [extracellular] + L-threonine [extracellular] ⇌ H+ [cytoplasm] + L-threonine [cytoplasm]. L-threonine transport, encoded by PAPLA_01080 or PAPLA_01390 or PAPLA_01763 or PAPLA_01769 or PAPLA_02034 or PAPLA_02843 or PAPLA_02910 or PAPLA_04133 or PAPLA_04196 or PAPLA_04673 or PAPLA_04715 or PAPLA_05196 or PAPLA_05696.
- L-threonine [cytoplasm] → L-threonine [mitochondrion]. threonine transport, no gene assigned.
- H+ [extracellular] + L-tryptophan [extracellular] ⇌ H+ [cytoplasm] + L-tryptophan [cytoplasm]. L-tryptophan transport, encoded by PAPLA_01080 or PAPLA_01390 or PAPLA_01763 or PAPLA_01769 or PAPLA_02034 or PAPLA_02843 or PAPLA_02910 or PAPLA_04133 or PAPLA_04196 or PAPLA_04673 or PAPLA_04715 or PAPLA_05196 or PAPLA_05696.
- L-tryptophan [cytoplasm] → L-tryptophan [mitochondrion]. tryptophan transport, no gene assigned.
- H+ [extracellular] + L-tyrosine [extracellular] ⇌ H+ [cytoplasm] + L-tyrosine [cytoplasm]. L-tyrosine transport, encoded by PAPLA_01080 or PAPLA_01390 or PAPLA_01763 or PAPLA_01769 or PAPLA_02034 or PAPLA_02843 or PAPLA_02910 or PAPLA_04133 or PAPLA_04196 or PAPLA_04673 or PAPLA_04715 or PAPLA_05196 or PAPLA_05696.
- H+ [vacuole] + L-tyrosine [cytoplasm] → H+ [cytoplasm] + L-tyrosine [vacuole]. L-tyrosine transport, encoded by PAPLA_05626.
- L-tyrosine [cytoplasm] → L-tyrosine [mitochondrion]. tyrosine transport, no gene assigned.
- L-tyrosine [cytoplasm] ⇌ L-tyrosine [peroxisome]. tyrosine transport, no gene assigned.
- H+ [extracellular] + L-valine [extracellular] ⇌ H+ [cytoplasm] + L-valine [cytoplasm]. L-valine transport, encoded by PAPLA_01080 or PAPLA_01390 or PAPLA_01763 or PAPLA_01769 or PAPLA_02034 or PAPLA_02843 or PAPLA_02910 or PAPLA_04133 or PAPLA_04196 or PAPLA_04673 or PAPLA_04715 or PAPLA_05196 or PAPLA_05696.
- L-valine [cytoplasm] ⇌ L-valine [mitochondrion]. valine transport, no gene assigned.
- lanosterol [extracellular] ⇌ lanosterol [cytoplasm]. lanosterol transport, encoded by PAPLA_02604 or PAPLA_03544 or PAPLA_05298 or PAPLA_06204.
- lanosterol [cytoplasm] ⇌ lanosterol [endoplasmic reticulum membrane]. lanosterol transport, cytoplasm-ER membrane, no gene assigned.
- lanosterol [endoplasmic reticulum membrane] ⇌ lanosterol [lipid particle]. lanosterol transport, ER membrane-lipid particle, no gene assigned.
- H+ [extracellular] + maltose [extracellular] → H+ [cytoplasm] + maltose [cytoplasm]. maltose transport, encoded by PAPLA_02063 or PAPLA_02072 or PAPLA_02106 or PAPLA_03506 or PAPLA_03983 or PAPLA_05228 or PAPLA_05685 or PAPLA_05688 or PAPLA_06043 or PAPLA_06057 or PAPLA_06363.
- NAD [cytoplasm] → NAD [mitochondrion]. NAD transport, encoded by PAPLA_05460.
- dAMP [mitochondrion] + NAD [cytoplasm] → dAMP [cytoplasm] + NAD [mitochondrion]. NAD transport, encoded by PAPLA_05460.
- AMP [mitochondrion] + NAD [cytoplasm] → AMP [cytoplasm] + NAD [mitochondrion]. NAD transport, encoded by PAPLA_05460.
- dGMP [mitochondrion] + NAD [cytoplasm] → dGMP [cytoplasm] + NAD [mitochondrion]. NAD transport, encoded by PAPLA_05460.
- nicotinate [extracellular] ⇌ nicotinate [cytoplasm]. nicotinate transport, encoded by PAPLA_00034 or PAPLA_00767 or PAPLA_01072 or PAPLA_01748 or PAPLA_02651 or PAPLA_02863 or PAPLA_05232 or PAPLA_05247 or PAPLA_06041 or PAPLA_06049 or PAPLA_06188.
- H+ [cytoplasm] + ornithine [mitochondrion] → H+ [mitochondrion] + ornithine [cytoplasm]. ornithine transport, encoded by PAPLA_01220.
- H+ [extracellular] + ornithine [extracellular] ⇌ H+ [cytoplasm] + ornithine [cytoplasm]. orntithine transport, encoded by PAPLA_01080 or PAPLA_01390 or PAPLA_01763 or PAPLA_01769 or PAPLA_02034 or PAPLA_02843 or PAPLA_02910 or PAPLA_04133 or PAPLA_04196 or PAPLA_04673 or PAPLA_04715 or PAPLA_05196 or PAPLA_05696.
- (R)-pantothenate [extracellular] + H+ [extracellular] ⇌ (R)-pantothenate [cytoplasm] + H+ [cytoplasm]. pantothenate transport, encoded by PAPLA_04134 or PAPLA_04994.
- H+ [extracellular] + phosphate [extracellular] ⇌ H+ [cytoplasm] + phosphate [cytoplasm]. phosphate transport, encoded by PAPLA_00193 or PAPLA_00731 or PAPLA_01465 or PAPLA_04157.
- H+ [cytoplasm] + phosphate [cytoplasm] → H+ [mitochondrion] + phosphate [mitochondrion]. phosphate transport, encoded by PAPLA_03237 or PAPLA_03752.
- H+ [extracellular] + potassium [extracellular] ⇌ H+ [cytoplasm] + potassium [cytoplasm]. potassium transport, encoded by PAPLA_00727 or PAPLA_03325 or PAPLA_05446.
- H+ [extracellular] + pyridoxine [extracellular] ⇌ H+ [cytoplasm] + pyridoxine [cytoplasm]. pyridoxine symport, encoded by PAPLA_05347 or PAPLA_05844.
- H+ [extracellular] + S-adenosyl-L-methionine [extracellular] → H+ [cytoplasm] + S-adenosyl-L-methionine [cytoplasm]. S-adenosyl-L-methionine transport, encoded by PAPLA_01080 or PAPLA_01769 or PAPLA_02843 or PAPLA_02910 or PAPLA_05196 or PAPLA_05696.
- S-adenosyl-L-methionine [cytoplasm] ⇌ S-adenosyl-L-methionine [mitochondrion]. S-adenosyl-L-methionine transport, encoded by PAPLA_04941.
- S-adenosyl-L-methionine [cytoplasm] ⇌ S-adenosyl-L-methionine [endoplasmic reticulum membrane]. S-adenosyl-L-methionine transport, cytoplasm-ER membrane, no gene assigned.
- phosphatidylethanolamine (1-18:1, 2-18:1) + S-adenosyl-L-methionine → phosphatidyl-N-methylethanolamine (1-18:1, 2-18:1) + H+ + S-adenosyl-L-homocysteine in the endoplasmic reticulum membrane. PE methyltransferase (1-18:1, 2-18:1), endoplasmic reticulum membrane, encoded by PAPLA_02901.
- phosphatidyl-N-methylethanolamine (1-18:1, 2-18:1) + S-adenosyl-L-methionine → phosphatidyl-N,N-dimethylethanolamine (1-18:1, 2-18:1) + H+ + S-adenosyl-L-homocysteine in the endoplasmic reticulum membrane. phosphatidyl-N-methylethanolamine methyltransferase (1-18:1, 2-18:1), endoplasmic reticulum membrane, encoded by PAPLA_02901.
- phosphatidyl-N,N-dimethylethanolamine (1-18:1, 2-18:1) + S-adenosyl-L-methionine → phosphatidylcholine (1-18:1, 2-18:1) + H+ + S-adenosyl-L-homocysteine in the endoplasmic reticulum membrane. phosphatidyl-N,N-dimethylethanolamine methyltransferase (1-18:1, 2-18:1), endoplasmic reticulum membrane, encoded by PAPLA_02901.
- phosphatidylcholine (1-18:1, 2-18:1) + H2O → 1-acylglycerophosphocholine (18:1) + H+ + oleate in the endoplasmic reticulum membrane. PC phospholipase B (1-18:1, 2-18:1), endoplasmic reticulum membrane, encoded by PAPLA_03331 or PAPLA_03332.
- phosphatidylcholine (1-18:1, 2-18:1) [endoplasmic reticulum membrane] → 0.77011 phosphatidylcholine backbone [cytoplasm] + 0.56492 C18:1 chain [cytoplasm]. phosphatidylcholine (1-18:1, 2-18:1) [endoplasmic reticulum membrane] SLIME rxn, no gene assigned.
- phosphatidylethanolamine (1-18:1, 2-18:2) + S-adenosyl-L-methionine → phosphatidyl-N-methylethanolamine (1-18:1, 2-18:2) + H+ + S-adenosyl-L-homocysteine in the endoplasmic reticulum membrane. PE methyltransferase (1-18:1, 2-18:2), endoplasmic reticulum membrane, encoded by PAPLA_02901.
- phosphatidyl-N-methylethanolamine (1-18:1, 2-18:2) + S-adenosyl-L-methionine → phosphatidyl-N,N-dimethylethanolamine (1-18:1, 2-18:2) + H+ + S-adenosyl-L-homocysteine in the endoplasmic reticulum membrane. phosphatidyl-N-methylethanolamine methyltransferase (1-18:1, 2-18:2), endoplasmic reticulum membrane, encoded by PAPLA_02901.
- phosphatidyl-N,N-dimethylethanolamine (1-18:1, 2-18:2) + S-adenosyl-L-methionine → phosphatidylcholine (1-18:1, 2-18:2) + H+ + S-adenosyl-L-homocysteine in the endoplasmic reticulum membrane. phosphatidyl-N,N-dimethylethanolamine methyltransferase (1-18:1, 2-18:2), endoplasmic reticulum membrane, encoded by PAPLA_02901.
- phosphatidylcholine (1-18:1, 2-18:2) + H2O → linoleate + 1-acylglycerophosphocholine (18:1) + H+ in the endoplasmic reticulum membrane. PC phospholipase B (1-18:1, 2-18:2), endoplasmic reticulum membrane, encoded by PAPLA_03331 or PAPLA_03332.
- phosphatidylcholine (1-18:1, 2-18:2) [endoplasmic reticulum membrane] → 0.28044 C18:2 chain [cytoplasm] + 0.76809 phosphatidylcholine backbone [cytoplasm] + 0.28246 C18:1 chain [cytoplasm]. phosphatidylcholine (1-18:1, 2-18:2) [endoplasmic reticulum membrane] SLIME rxn, no gene assigned.
- H+ [extracellular] + S-methyl-L-methionine [extracellular] → H+ [cytoplasm] + S-methyl-L-methionine [cytoplasm]. S-methylmethionine permease, encoded by PAPLA_01080 or PAPLA_01769 or PAPLA_02843 or PAPLA_02910 or PAPLA_05196 or PAPLA_05696.
- H+ [extracellular] + sodium [cytoplasm] ⇌ H+ [cytoplasm] + sodium [extracellular]. sodium proton antiporter, encoded by PAPLA_00533 or PAPLA_03325.
- H+ [cytoplasm] + spermidine [extracellular] ⇌ H+ [extracellular] + spermidine [cytoplasm]. spermidine transport, encoded by PAPLA_00248 or PAPLA_00387 or PAPLA_00729 or PAPLA_01080 or PAPLA_01378 or PAPLA_01390 or PAPLA_01763 or PAPLA_01769 or PAPLA_02034 or PAPLA_02050 or PAPLA_02843 or PAPLA_02910 or PAPLA_03541 or PAPLA_04028 or PAPLA_04133 or PAPLA_04196 or PAPLA_04673 or PAPLA_04715 or PAPLA_05196 or PAPLA_05696.
- H2O [cytoplasm] + spermidine [cytoplasm] + ubiquinone-6 [mitochondrion] → 4-aminobutanal [cytoplasm] + trimethylenediamine [cytoplasm] + ubiquinol-6 [mitochondrion]. deoxyhypusine synthase, cytosolic/mitochondrial (EC 2.5.1.46), encoded by PAPLA_01274.
- 4-aminobutanal [cytoplasm] ⇌ 4-aminobutanal [mitochondrion]. 4-aminobutanal transport, no gene assigned.
- H+ [vacuole] + spermidine [cytoplasm] ⇌ H+ [cytoplasm] + spermidine [vacuole]. spermidine transport, encoded by PAPLA_00248 or PAPLA_00387 or PAPLA_00729 or PAPLA_01378 or PAPLA_02050 or PAPLA_03541 or PAPLA_04028.
- H+ [cytoplasm] + spermine [extracellular] ⇌ H+ [extracellular] + spermine [cytoplasm]. spermine transport, encoded by PAPLA_00248 or PAPLA_00387 or PAPLA_00729 or PAPLA_01378 or PAPLA_02050 or PAPLA_03541 or PAPLA_04028.
- H+ [vacuole] + spermine [cytoplasm] ⇌ H+ [cytoplasm] + spermine [vacuole]. spermine transport, encoded by PAPLA_00248 or PAPLA_00387 or PAPLA_00729 or PAPLA_01378 or PAPLA_02050 or PAPLA_03541 or PAPLA_04028.
- sulphate [extracellular] → sulphate [cytoplasm]. sulfate uniport, encoded by PAPLA_04579.
- sulphate [cytoplasm] ⇌ sulphate [endoplasmic reticulum]. Putative sulfate transporter YPR003C, encoded by PAPLA_00679.
- H+ [extracellular] + thiamine [extracellular] → H+ [cytoplasm] + thiamine [cytoplasm]. thiamine transport, encoded by PAPLA_01773 or PAPLA_05484.
- UDP-D-galactose [cytoplasm] → UDP-D-galactose [Golgi]. UDPgalactose transport, encoded by PAPLA_01661.
- H+ [extracellular] + uracil [extracellular] → H+ [cytoplasm] + uracil [cytoplasm]. uracil transport, encoded by PAPLA_06030.
- ribose-5-phosphate + uracil ⇌ H2O + pseudouridine 5'-phosphate in the cytoplasm. yUMP synthetase (EC 5.4.99.-, 5.4.99.25, 5.4.99.44, 5.4.99.45), encoded by PAPLA_00527 or PAPLA_03458.
- H+ [extracellular] + uridine [extracellular] → H+ [cytoplasm] + uridine [cytoplasm]. uridine transport, encoded by PAPLA_06030.
- FMN [mitochondrion] + H+ [cytoplasm] + UMP [mitochondrion] + UTP [cytoplasm] → FMN [cytoplasm] + H+ [mitochondrion] + UMP [cytoplasm] + UTP [mitochondrion]. UTP transport, encoded by PAPLA_01214.
- UMP [cytoplasm] ⇌ UMP [nucleus]. UMP transport, no gene assigned.
- 2 H+ [cytoplasm] + UMP [mitochondrion] + UTP [cytoplasm] → 2 H+ [mitochondrion] + UMP [cytoplasm] + UTP [mitochondrion]. UTP/UMP antiport, encoded by PAPLA_01214.
- H2O [extracellular] ⇌ H2O [cytoplasm]. water diffusion, encoded by PAPLA_02778 or PAPLA_04872 or PAPLA_05427.
- zymosterol [extracellular] ⇌ zymosterol [cell envelope]. zymosterol transport, encoded by PAPLA_05298 or PAPLA_06204.
- zymosterol [cell envelope] ⇌ zymosterol [cytoplasm]. zymosterol transport, no gene assigned.
- zymosterol [cytoplasm] ⇌ zymosterol [endoplasmic reticulum membrane]. zymosterol transport, cytoplasm-ER membrane, no gene assigned.
- zymosterol [endoplasmic reticulum membrane] ⇌ zymosterol [lipid particle]. zymosterol transport, ER membrane-lipid particle, no gene assigned.
- ATP + CMP → ADP + CDP in the cytoplasm. cytidylate kinase (CMP), encoded by PAPLA_05891.
- CDP [cytoplasm] ⇌ CDP [nucleus]. CDP transport, no gene assigned.
- ATP + dCMP ⇌ ADP + dCDP in the cytoplasm. cytidylate kinase (dCMP), encoded by PAPLA_05891.
- dCDP [cytoplasm] ⇌ dCDP [nucleus]. dCDP transport, no gene assigned.
- D-xylose [extracellular] ⇌ D-xylose [cytoplasm]. D-xylose transport, encoded by PAPLA_00165 or PAPLA_00685 or PAPLA_01056 or PAPLA_01755 or PAPLA_02101 or PAPLA_03018 or PAPLA_03284 or PAPLA_03783 or PAPLA_03867 or PAPLA_04099 or PAPLA_06410.
- H+ [cytoplasm] + trehalose [cytoplasm] ⇌ H+ [extracellular] + trehalose [extracellular]. trehalose transporter, encoded by PAPLA_02063 or PAPLA_02072 or PAPLA_02106 or PAPLA_03506 or PAPLA_03983 or PAPLA_05228 or PAPLA_05685 or PAPLA_05688 or PAPLA_06043 or PAPLA_06057 or PAPLA_06363.
- H2O + trans-dec-2-enoyl-CoA → (R)-3-hydroxydecanoyl-CoA in the peroxisome. 2-enoyl-CoA hydratase (3-hydroxydecanoyl-CoA) (EC 1.1.1.n12, 4.2.1.119), encoded by PAPLA_04129 or PAPLA_04130.
- (R)-3-hydroxydecanoyl-CoA + NAD → 3-oxodecanoyl-CoA + H+ + NADH in the peroxisome. 3-hydroxyacyl-CoA dehydrogenase (3-oxodecanoyl-CoA) (EC 1.1.1.n12, 4.2.1.119), encoded by PAPLA_04129 or PAPLA_04130.
- H2O + trans-dodec-2-enoyl-CoA → (R)-3-hydroxylauroyl-CoA in the peroxisome. 2-enoyl-CoA hydratase (3-hydroxydodecanoyl-CoA) (EC 1.1.1.n12, 4.2.1.119), encoded by PAPLA_04129 or PAPLA_04130.
- (R)-3-hydroxylauroyl-CoA + NAD → 3-oxolauroyl-CoA + H+ + NADH in the peroxisome. 3-hydroxyacyl-CoA dehydrogenase (3-oxododecanoyl-CoA) (EC 1.1.1.n12, 4.2.1.119), encoded by PAPLA_04129 or PAPLA_04130.
- H2O + trans-tetradec-2-enoyl-CoA → (S)-3-hydroxytetradecanoyl-CoA in the peroxisome. 2-enoyl-CoA hydratase (3-hydroxytetradecanoyl-CoA) (EC 1.1.1.n12, 4.2.1.119), encoded by PAPLA_04129 or PAPLA_04130.
- (S)-3-hydroxytetradecanoyl-CoA + NAD → 3-oxotetradecanoyl-CoA + H+ + NADH in the peroxisome. 3-hydroxyacyl-CoA dehydrogenase (3-oxotetradecanoyl-CoA) (EC 1.1.1.n12, 4.2.1.119), encoded by PAPLA_04129 or PAPLA_04130.
- H2O + hexadec-2-enoyl-CoA → (S)-3-hydroxypalmitoyl-CoA in the peroxisome. 2-enoyl-CoA hydratase (3-hydroxyhexadecanoyl-CoA) (EC 1.1.1.n12, 4.2.1.119), encoded by PAPLA_04129 or PAPLA_04130.
- (S)-3-hydroxypalmitoyl-CoA + NAD → 3-oxopalmitoyl-CoA + H+ + NADH in the peroxisome. 3-hydroxyacyl-CoA dehydrogenase (3-oxohexadecanoyl-CoA) (EC 1.1.1.n12, 4.2.1.119), encoded by PAPLA_04129 or PAPLA_04130.
- H2O + trans-octadec-2-enoyl-CoA → 3-hydroxyoctadecanoyl-CoA in the peroxisome. 2-enoyl-CoA hydratase (3-hydroxyoctadecanoyl-CoA) (EC 1.1.1.n12, 4.2.1.119), encoded by PAPLA_04129 or PAPLA_04130.
- 3-hydroxyoctadecanoyl-CoA + NAD → 3-oxooctadecanoyl-CoA + H+ + NADH in the peroxisome. 3-hydroxyacyl-CoA dehydrogenase (3-oxooctadecanoyl-CoA) (EC 1.1.1.n12, 4.2.1.119), encoded by PAPLA_04129 or PAPLA_04130.
- H2O + trans-hexacos-2-enoyl-CoA → (S)-3-hydroxyhexacosanoyl-CoA in the peroxisome. 2-enoyl-CoA hydratase (3-hydroxyhexacosanoyl-CoA) (EC 1.1.1.n12, 4.2.1.119), encoded by PAPLA_04129 or PAPLA_04130.
- (S)-3-hydroxyhexacosanoyl-CoA + NAD → 3-oxohexacosanoyl-CoA + H+ + NADH in the peroxisome. 3-hydroxyacyl-CoA dehydrogenase (3-oxohexacosanoyl-CoA) (EC 1.1.1.n12, 4.2.1.119), encoded by PAPLA_04129 or PAPLA_04130.
- H2O + but-2-enoyl-CoA → (R)-3-hydroxybutanoyl-CoA in the peroxisome. 2-enoyl-CoA hydratase (3-hydroxybutanoyl-CoA) (EC 1.1.1.n12, 4.2.1.119), encoded by PAPLA_04129 or PAPLA_04130.
- NAD + (R)-3-hydroxybutanoyl-CoA → H+ + NADH + acetoacetyl-CoA in the peroxisome. 3-hydroxyacyl-CoA dehydrogenase (3-oxobutanoyl-CoA) (EC 1.1.1.n12, 4.2.1.119), encoded by PAPLA_04129 or PAPLA_04130.
- H2O + trans-hex-2-enoyl-CoA → (R)-3-hydroxyhexanoyl-CoA in the peroxisome. 2-enoyl-CoA hydratase (3-hydroxyhexanoyl-CoA) (EC 1.1.1.n12, 4.2.1.119), encoded by PAPLA_04129 or PAPLA_04130.
- NAD + (R)-3-hydroxyhexanoyl-CoA → H+ + NADH + 3-oxohexanoyl-CoA in the peroxisome. 3-hydroxyacyl-CoA dehydrogenase (3-oxohexanoyl-CoA) (EC 1.1.1.n12, 4.2.1.119), encoded by PAPLA_04129 or PAPLA_04130.
- H2O + trans-oct-2-enoyl-CoA → (R)-3-hydroxyoctanoyl-CoA in the peroxisome. 2-enoyl-CoA hydratase (3-hydroxyoctanoyl-CoA) (EC 1.1.1.n12, 4.2.1.119), encoded by PAPLA_04129 or PAPLA_04130.
- NAD + (R)-3-hydroxyoctanoyl-CoA → H+ + NADH + 3-oxooctanoyl-CoA in the peroxisome. 3-hydroxyacyl-CoA dehydrogenase (3-oxooctanoyl-CoA) (EC 1.1.1.n12, 4.2.1.119), encoded by PAPLA_04129 or PAPLA_04130.
- H2O + trans-icos-2-enoyl-CoA → (R)-3-hydroxyicosanoyl-CoA in the peroxisome. 2-enoyl-CoA hydratase (3-hydroxyicosanoyl-CoA) (EC 1.1.1.n12, 4.2.1.119), encoded by PAPLA_04129 or PAPLA_04130.
- NAD + (R)-3-hydroxyicosanoyl-CoA → H+ + NADH + 3-oxoicosanoyl-CoA in the peroxisome. 3-hydroxyacyl-CoA dehydrogenase (3-oxoicosanoyl-CoA) (EC 1.1.1.n12, 4.2.1.119), encoded by PAPLA_04129 or PAPLA_04130.
- H2O + trans-docos-2-enoyl-CoA → (R)-3-hydroxydocosanoyl-CoA in the peroxisome. 2-enoyl-CoA hydratase (3-hydroxydocosanoyl-CoA) (EC 1.1.1.n12, 4.2.1.119), encoded by PAPLA_04129 or PAPLA_04130.
- NAD + (R)-3-hydroxydocosanoyl-CoA → H+ + NADH + 3-oxodocosanoyl-CoA in the peroxisome. 3-hydroxyacyl-CoA dehydrogenase (3-oxodocosanoyl-CoA) (EC 1.1.1.n12, 4.2.1.119), encoded by PAPLA_04129 or PAPLA_04130.
- H2O + trans-tetracos-2-enoyl-CoA → (R)-3-hydroxytetracosanoyl-CoA in the peroxisome. 2-enoyl-CoA hydratase (3-hydroxytetracosanoyl-CoA) (EC 1.1.1.n12, 4.2.1.119), encoded by PAPLA_04129 or PAPLA_04130.
- NAD + (R)-3-hydroxytetracosanoyl-CoA → H+ + NADH + 3-oxotetracosanoyl-CoA in the peroxisome. 3-hydroxyacyl-CoA dehydrogenase (3-oxotetracosanoyl-CoA) (EC 1.1.1.n12, 4.2.1.119), encoded by PAPLA_04129 or PAPLA_04130.
- H2O + trans-2,cis-9-hexadecadienoyl-CoA → (R)-3-hydroxy-cis-hexadec-9-enoyl-CoA in the peroxisome. 2-enoyl-CoA hydratase (3-hydroxy-cis-hexadec-9-enoyl-CoA) (EC 1.1.1.n12, 4.2.1.119), encoded by PAPLA_04129 or PAPLA_04130.
- NAD + (R)-3-hydroxy-cis-hexadec-9-enoyl-CoA → H+ + NADH + 3-oxo-cis-hexadec-9-enoyl-CoA in the peroxisome. 3-hydroxyacyl-CoA dehydrogenase (3-oxo-cis-hexadec-9-enoyl-CoA) (EC 1.1.1.n12, 4.2.1.119), encoded by PAPLA_04129 or PAPLA_04130.
- H2O + trans-2,cis-7-tetradecadienoyl-CoA → (R)-3-hydroxy-cis-tetradec-7-enoyl-CoA in the peroxisome. 2-enoyl-CoA hydratase (3-hydroxy-cis-tetradec-7-enoyl-CoA) (EC 1.1.1.n12, 4.2.1.119), encoded by PAPLA_04129 or PAPLA_04130.
- NAD + (R)-3-hydroxy-cis-tetradec-7-enoyl-CoA → H+ + NADH + 3-oxo-cis-tetradec-7-enoyl-CoA in the peroxisome. 3-hydroxyacyl-CoA dehydrogenase (3-oxo-cis-tetradec-7-enoyl-CoA) (EC 1.1.1.n12, 4.2.1.119), encoded by PAPLA_04129 or PAPLA_04130.
- H2O + trans-2,cis-5-dodecadienoyl-CoA → (R)-3-hydroxy-cis-dodec-5-enoyl-CoA in the peroxisome. 2-enoyl-CoA hydratase (3-hydroxy-cis-dodec-5-enoyl-CoA) (EC 1.1.1.n12, 4.2.1.119), encoded by PAPLA_04129 or PAPLA_04130.
- NAD + (R)-3-hydroxy-cis-dodec-5-enoyl-CoA → H+ + NADH + 3-oxo-cis-dodec-5-enoyl-CoA in the peroxisome. 3-hydroxyacyl-CoA dehydrogenase (3-oxo-cis-dodec-5-enoyl-CoA) (EC 1.1.1.n12, 4.2.1.119), encoded by PAPLA_04129 or PAPLA_04130.
- H2O + trans-2,cis-9-octadecadienoyl-CoA → (R)-3-hydroxy-cis-octadec-9-enoyl-CoA in the peroxisome. 2-enoyl-CoA hydratase (3-hydroxy-cis-octadec-9-enoyl-CoA) (EC 1.1.1.n12, 4.2.1.119), encoded by PAPLA_04129 or PAPLA_04130.
- NAD + (R)-3-hydroxy-cis-octadec-9-enoyl-CoA → H+ + NADH + 3-oxo-cis-octadec-9-enoyl-CoA in the peroxisome. 3-hydroxyacyl-CoA dehydrogenase (3-oxo-cis-octadec-9-enoyl-CoA) (EC 1.1.1.n12, 4.2.1.119), encoded by PAPLA_04129 or PAPLA_04130.
- H2O + trans-2,cis-7-hexadecadienoyl-CoA → (R)-3-hydroxy-cis-hexadec-7-enoyl-CoA in the peroxisome. 2-enoyl-CoA hydratase (3-hydroxy-cis-hexadec-7-enoyl-CoA) (EC 1.1.1.n12, 4.2.1.119), encoded by PAPLA_04129 or PAPLA_04130.
- NAD + (R)-3-hydroxy-cis-hexadec-7-enoyl-CoA → H+ + NADH + 3-oxo-cis-hexadec-7-enoyl-CoA in the peroxisome. 3-hydroxyacyl-CoA dehydrogenase (3-oxo-cis-hexadec-7-enoyl-CoA) (EC 1.1.1.n12, 4.2.1.119), encoded by PAPLA_04129 or PAPLA_04130.
- H2O + trans-2,cis-5-tetradecadienoyl-CoA → (R)-3-hydroxy-cis-tetradec-5-enoyl-CoA in the peroxisome. 2-enoyl-CoA hydratase (3-hydroxy-cis-tetradec-5-enoyl-CoA) (EC 1.1.1.n12, 4.2.1.119), encoded by PAPLA_04129 or PAPLA_04130.
- NAD + (R)-3-hydroxy-cis-tetradec-5-enoyl-CoA → H+ + NADH + 3-oxo-cis-tetradec-5-enoyl-CoA in the peroxisome. 3-hydroxyacyl-CoA dehydrogenase (3-oxo-cis-tetradec-5-enoyl-CoA) (EC 1.1.1.n12, 4.2.1.119), encoded by PAPLA_04129 or PAPLA_04130.
- Cytochrome c ⇌ ferroheme b + Apocytochrome c in the mitochondrion. Cytochrome c apocytochrome-c-lyase (EC 4.4.1.-, 4.4.1.17), encoded by PAPLA_04635 or PAPLA_05879.
- ATP + H2O + L-glutamyl-tRNA(Gln) + L-glutamine → ADP + 2 H+ + L-glutamate + phosphate + Gln-tRNA(Gln) in the mitochondrion. Glutamyl-tRNA(Gln) amidotransferase subunit B, mitochondrial (Glu-AdT subunit B) (EC 6.3.5.-) (Cytochrome c oxidase assembly factor PET112), encoded by PAPLA_00435.
- H2O + ADP-ribose ⇌ AMP + 2 H+ + D-ribofuranose 5-phosphate in the cytoplasm. ADP-ribose pyrophosphatase (EC 3.6.1.13) (ADP-ribose diphosphatase) (ADP-ribose phosphohydrolase) (Adenosine diphosphoribose pyrophosphatase) (ADPR-PPase), encoded by PAPLA_00737.
- H2O + G00171 ⇌ D-glucose + G00010 in the endoplasmic reticulum. Glucosidase 2 subunit alpha (EC 3.2.1.84) (Alpha-glucosidase II subunit alpha) (Glucosidase II subunit alpha) (Reversal of TOR2 lethality protein 2), encoded by PAPLA_01662 or PAPLA_04047.
- H2O + G00010 ⇌ D-glucose + G00011 in the endoplasmic reticulum. Glucosidase 2 subunit alpha (EC 3.2.1.84) (Alpha-glucosidase II subunit alpha) (Glucosidase II subunit alpha) (Reversal of TOR2 lethality protein 2), encoded by PAPLA_01662 or PAPLA_04047.
- D-galactose [cytoplasm] ⇌ D-galactose [vacuole]. Probable metabolite transport protein YBR241C, encoded by PAPLA_00061 or PAPLA_02943 or PAPLA_04658.
- cholesterol [endoplasmic reticulum] ⇌ cholesterol [endoplasmic reticulum membrane]. Probable ATP-dependent permease, encoded by PAPLA_02604 or PAPLA_05298.
- NAD + 3-chlorobenzyl alcohol ⇌ H+ + NADH + 3-chlorobenzaldehyde in the cytoplasm. Putative aryl-alcohol dehydrogenase AAD3 (EC 1.1.1.-), encoded by PAPLA_00225 or PAPLA_01066 or PAPLA_01108 or PAPLA_04672.
- NAD + 3-hydroxybenzyl alcohol ⇌ H+ + NADH + 3-hydroxybenzaldehyde in the cytoplasm. Putative aryl-alcohol dehydrogenase AAD3 (EC 1.1.1.-), encoded by PAPLA_00225 or PAPLA_01066 or PAPLA_01108 or PAPLA_04672.
- NAD + 3-methylbenzyl alcohol ⇌ H+ + NADH + 3-methylbenzaldehyde in the cytoplasm. Putative aryl-alcohol dehydrogenase AAD3 (EC 1.1.1.-), encoded by PAPLA_00225 or PAPLA_01066 or PAPLA_01108 or PAPLA_04672.
- NAD + 4-isopropylbenzyl alcohol ⇌ H+ + NADH + p-cumic aldehyde in the cytoplasm. Putative aryl-alcohol dehydrogenase AAD3 (EC 1.1.1.-), encoded by PAPLA_00225 or PAPLA_01066 or PAPLA_01108 or PAPLA_04672.
- NAD + 4-methylbenzyl alcohol ⇌ H+ + NADH + 4-methylbenzaldehyde in the cytoplasm. Putative aryl-alcohol dehydrogenase AAD3 (EC 1.1.1.-), encoded by PAPLA_00225 or PAPLA_01066 or PAPLA_01108 or PAPLA_04672.
- NAD + benzyl alcohol ⇌ H+ + NADH + benzaldehyde in the cytoplasm. Benzyl alcohol:NAD+ oxidoreductase (EC 1.1.1.-), encoded by PAPLA_00225 or PAPLA_01066 or PAPLA_01108 or PAPLA_04672.
- 2 H+ + 2 superoxide ⇌ hydrogen peroxide + oxygen in the mitochondrion. superoxide:superoxide oxidoreductase (EC 1.15.1.1), encoded by PAPLA_06310.
- S-adenosyl-L-methionine + L-lysine-[histone] ⇌ H+ + S-adenosyl-L-homocysteine + N6-methyl-L-lysine-[histone] in the nucleus. S-Adenosyl-L-methionine:histone-L-lysine N6-methyltransferase (EC 2.1.1.43), encoded by PAPLA_02639 or PAPLA_03102 or PAPLA_06356.
- Zn(2+) [mitochondrion] ⇌ Zn(2+) [vacuole]. Zinc transporter YKE4, encoded by PAPLA_01012.
- NADH + 2 Ferricytochrome b5 ⇌ H+ + NAD + 2 Ferrocytochrome b5 in the endoplasmic reticulum. NADH:ferricytochrome-b5 oxidoreductase (EC 1.6.2.2), encoded by PAPLA_05529 or PAPLA_05609.
- NADH + 2 Ferricytochrome b5 ⇌ H+ + NAD + 2 Ferrocytochrome b5 in the mitochondrion. NADH-cytochrome b5 reductase 1 (EC 1.6.2.2) (Microsomal cytochrome b reductase) (P35), encoded by PAPLA_05529 or PAPLA_05609.
- Threo-3-hydroxy-L-aspartate ⇌ ammonium + oxaloacetate in the cytoplasm. threo-3-hydroxy-L-aspartate ammonia-lyase (EC 4.3.1.16), encoded by PAPLA_02126.
- H+ [cytoplasm] + oxaloacetate [cytoplasm] → H+ [mitochondrion] + oxaloacetate [mitochondrion]. oxaloacetate transport, encoded by PAPLA_05563.
- oxaloacetate [cytoplasm] ⇌ oxaloacetate [extracellular]. oxaloacetate transport, no gene assigned.
- H+ + oxaloacetate → CO2 + pyruvate in the cytoplasm. oxaloacetate carboxy-lyase (pyruvate-forming) (EC 4.1.3.17, 4.1.1.3), encoded by PAPLA_03009.
- RX + glutathione ⇌ HX + R-S-glutathione in the peroxisome. Glutathione S-transferase omega-like 2 (EC 2.5.1.18) (Extracellular mutant protein 4) (Glutathione-dependent dehydroascorbate reductase) (EC 1.8.5.1), encoded by PAPLA_02318.
- 2 glutathione + dehydroascorbate ⇌ glutathione disulfide + ascorbate in the peroxisome. Glutathione S-transferase omega-like 2 (EC 2.5.1.18) (Extracellular mutant protein 4) (Glutathione-dependent dehydroascorbate reductase) (EC 1.8.5.1), encoded by PAPLA_02318.
- H2O + D-tyrosyl-tRNA(Tyr) ⇌ H+ + tRNA(Tyr) + D-tyrosine in the cytoplasm. D-aminoacyl-tRNA deacylase (DTD) (EC 3.1.1.96) (D-tyrosyl-tRNA(Tyr) deacylase) (Gly-tRNA(Ala) deacylase) (EC 3.1.1.-), encoded by PAPLA_03939.
- H2O + 4-nitrophenyl phosphate ⇌ H+ + phosphate + 4-nitrophenol in the cytoplasm. 4-nitrophenyl phosphate phosphohydrolase (EC 3.1.3.41), encoded by PAPLA_03899.
- NAD + L-iditol ⇌ H+ + L-sorbose + NADH in the cytoplasm. D-Iditol:NAD+ 2-oxidoreductase (EC 1.1.1.14), encoded by PAPLA_01165 or PAPLA_01206 or PAPLA_01756 or PAPLA_04370 or PAPLA_04664.
- L-sorbose [extracellular] ⇌ L-sorbose [cytoplasm]. L-sorbose transport, no gene assigned.
- ATP [cytoplasm] + H2O [cytoplasm] + sodium [cytoplasm] → ADP [cytoplasm] + H+ [cytoplasm] + phosphate [cytoplasm] + sodium [extracellular]. Sodium transport ATPase 5 (EC 3.6.3.7), encoded by PAPLA_01471.
- ATP [cytoplasm] + H2O [cytoplasm] + sterols [extracellular] ⇌ ADP [cytoplasm] + H+ [cytoplasm] + phosphate [cytoplasm] + sterols [cytoplasm]. Broad-range acid phosphatase DET1 (EC 3.1.3.-) (Decreased ergosterol transport protein 1), encoded by PAPLA_02604 or PAPLA_03108 or PAPLA_05298.
- ATP + D-gluconate → 6-phospho-D-gluconate + ADP + H+ in the cytoplasm. ATP:D-Gluconate 6-phosphotransferase (EC 2.7.1.12), encoded by PAPLA_00948.
- H2O [vacuole] + Ca(2+) [cytoplasm] + ATP [vacuole] → H+ [vacuole] + phosphate [vacuole] + Ca(2+) [vacuole] + ADP [vacuole]. Calcium-transporting ATPase 2 (EC 3.6.3.8) (Vacuolar Ca(2+)-ATPase), encoded by PAPLA_04675.
- GDP-alpha-D-mannose + G00003 ⇌ H+ + GDP + G00004 in the endoplasmic reticulum. Alpha-1,3/1,6-mannosyltransferase ALG2 (EC 2.4.1.132) (EC 2.4.1.257) (Asparagine-linked glycosylation protein 2) (GDP-Man:Man(1)GlcNAc(2)-PP-Dol alpha-1,3-mannosyltransferase) (GDP-Man:Man(1)GlcNAc(2)-PP-dolichol mannosyltransferase) (GDP-Man:Man(2)GlcNAc(2)-PP-Dol alpha-1,6-mannosyltransferase), encoded by PAPLA_02546.